One subsystem of iCstrKCNa01FB23 (BioModels MODEL2304270005), a genome-scale metabolic model of Corynebacterium striatum: 23 reactions and 24 genes.

1. Aspartate kinase, EC 2.7.2.4
   L-Aspartate + ATP ⇌ 4-Phospho-L-aspartate + ADP  (cytosol)
   Genes: WP_086892249

2. Aspartate-semialdehyde dehydrogenase, EC 1.2.1.11
   L-Aspartate 4-semialdehyde + Nicotinamide adenine dinucleotide phosphate + Phosphate ⇌ 4-Phospho-L-aspartate + H+ + Nicotinamide adenine dinucleotide phosphate - reduced  (cytosol)
   Genes: WP_086892248

3. Choline dehydrogenase, EC 1.1.1.1
   Choline + Nicotinamide adenine dinucleotide → Betaine aldehyde + H+ + Nicotinamide adenine dinucleotide - reduced  (cytosol)
   Genes: WP_086890372 or WP_086892309

4. Betaine-aldehyde dehydrogenase, EC 1.2.1.8
   Betaine aldehyde + H2O + Nicotinamide adenine dinucleotide → Glycine betaine + 2 H+ + Nicotinamide adenine dinucleotide - reduced  (cytosol)
   Genes: WP_086890374

5. Betaine-aldehyde dehydrogenase, EC 1.2.1.8
   Betaine aldehyde + H2O + Nicotinamide adenine dinucleotide phosphate → Glycine betaine + 2 H+ + Nicotinamide adenine dinucleotide phosphate - reduced  (cytosol)
   Genes: WP_086890374

6. Glycine-cleavage complex, EC 1.8.1.4
   Nicotinamide adenine dinucleotide + Dihydrolipolprotein H2S2X → H+ + Nicotinamide adenine dinucleotide - reduced + Lipoylprotein S2X  (cytosol)
   Genes: WP_086892479

7. Glycine-cleavage complex, EC 1.4.4.2
   Glycine + H+ + Lipoylprotein S2X → CO2 + S Aminomethyldihydrolipoylprotein CH6NS2X  (cytosol)
   Genes: WP_086892371

8. HSDx, EC 1.1.1.3
   L-Homoserine + Nicotinamide adenine dinucleotide ⇌ L-Aspartate 4-semialdehyde + H+ + Nicotinamide adenine dinucleotide - reduced  (cytosol)
   Genes: WP_086891583

9. Homoserine dehydrogenase (NADPH), EC 1.1.1.3
   L-Homoserine + Nicotinamide adenine dinucleotide phosphate ⇌ L-Aspartate 4-semialdehyde + H+ + Nicotinamide adenine dinucleotide phosphate - reduced  (cytosol)
   Genes: WP_086891583

10. Homoserine kinase, EC 2.7.1.39
   ATP + L-Homoserine → ADP + H+ + O-Phospho-L-homoserine  (cytosol)
   Genes: WP_086891582

11. Threonine synthase, EC 4.2.3.1
   H2O + O-Phospho-L-homoserine → Phosphate + L-Threonine  (cytosol)
   Genes: WP_086891010

12. Glycine hydroxymethyltransferase, reversible, EC 2.1.2.1
   L-Serine + 5,6,7,8-Tetrahydrofolate ⇌ Glycine + H2O + 5,10-Methylenetetrahydrofolate  (cytosol)
   Genes: WP_086891688

13. Glycerate kinase, EC 2.7.1.31
   ATP + (R)-Glycerate → 3-Phospho-D-glycerate + ADP + H+  (cytosol)
   Genes: WP_086891114

14. Phosphoglycerate dehydrogenase, EC 1.1.1.95
   3-Phospho-D-glycerate + Nicotinamide adenine dinucleotide → 3-Phosphohydroxypyruvate + H+ + Nicotinamide adenine dinucleotide - reduced  (cytosol)
   Genes: WP_086891503

15. Phosphoserine transaminase, EC 2.6.1.52
   3-Phosphohydroxypyruvate + L-Glutamate → 2-Oxoglutarate + O-Phospho-L-serine  (cytosol)
   Genes: WP_086891783

16. Phosphoserine phosphatase (L-serine), EC 3.1.3.3
   H2O + O-Phospho-L-serine → Phosphate + L-Serine  (cytosol)
   Genes: WP_005531569 or WP_086892141 or WP_086892350

17. Serine-pyruvate aminotransferase, EC 2.6.1.51
   Pyruvate + L-Serine ⇌ L-Alanine + Hydroxypyruvate  (cytosol)

18. Hydroxypyruvate reductase (NADH), EC 1.1.1.81
   H+ + Hydroxypyruvate + Nicotinamide adenine dinucleotide - reduced → (R)-Glycerate + Nicotinamide adenine dinucleotide  (cytosol)
   Genes: WP_086890889

19. Glycerate kinase, EC 2.7.1.31
   ATP + (R)-Glycerate → D-Glycerate 2-phosphate + ADP + H+  (cytosol)
   Genes: WP_086891114

20. Phosphoglycerate mutase, EC 5.4.2.12
   D-Glycerate 2-phosphate ⇌ 3-Phospho-D-glycerate  (cytosol)
   Genes: WP_086890577 or WP_086892122 or WP_086892498

21. Phosphoglycerate mutase, EC 5.4.2.12
   3-Phospho-D-glycerate ⇌ D-Glycerate 2-phosphate  (cytosol)
   Genes: WP_086890896

22. Hydroxypyruvate reductase (NADPH), EC 1.1.1.81
   H+ + Hydroxypyruvate + Nicotinamide adenine dinucleotide phosphate - reduced → (R)-Glycerate + Nicotinamide adenine dinucleotide phosphate  (cytosol)
   Genes: WP_086890889

23. Tryptophan synthase (indoleglycerol phosphate), EC 4.2.1.20
   C'-(3-Indolyl)-glycerol 3-phosphate + L-Serine → Glyceraldehyde 3-phosphate + H2O + L-Tryptophan  (cytosol)
   Genes: WP_086890491 or (WP_086890490 and WP_086890491)

Subsystem: Glycine, serine and threonine metabolism